kcnk5a (ZFIN:ZDB-GENE-051113-112)
Organism: Danio rerio
Type: Gene Ontology causal activity model

Annotated activities:
- kcnk5a has potassium channel activity [PMID 24081451]